TAX1BP1 (Homo sapiens): relations recorded in PhosphoSitePlus

TAX1BP1 has its phosphorylation controlled by CHUK [PMID 20736484, 21765415, 27251275].